Equation: D-sorbitol 6-phosphate + NADP(+) = aldehydo-D-glucose 6-phosphate + NADPH + H(+)
Participants:
- D-sorbitol 6-phosphate [D-glucitol 6-phosphate(2−)]: CHEBI:60084; formula C6H13O9P, charge -2; SMILES O=P([O-])([O-])OC[C@@H](O)[C@@H](O)[C@H](O)[C@@H](O)CO
- NADP(+) [NADP(3−)]: CHEBI:58349; formula C21H25N7O17P3, charge -3; SMILES NC(=O)c1ccc[n+]([C@@H]2O[C@H](COP(=O)([O-])OP(=O)([O-])OC[C@H]3O[C@@H](n4cnc5c(N)ncnc54)[C@H](OP(=O)([O-])[O-])[C@@H]3O)[C@@H](O)[C@H]2O)c1
- aldehydo-D-glucose 6-phosphate [aldehydo-D-glucose 6-phosphate(2−)]: CHEBI:57584; formula C6H11O9P, charge -2; SMILES O=C[C@H](O)[C@@H](O)[C@H](O)[C@H](O)COP(=O)([O-])[O-]
- NADPH [NADPH(4−)]: CHEBI:57783; formula C21H26N7O17P3, charge -4; SMILES NC(=O)C1=CN([C@@H]2O[C@H](COP(=O)([O-])OP(=O)([O-])OC[C@H]3O[C@@H](n4cnc5c(N)ncnc54)[C@H](OP(=O)([O-])[O-])[C@@H]3O)[C@@H](O)[C@H]2O)C=CC1
- H(+) [hydron]: CHEBI:15378; formula H, charge 1; SMILES [H+]
Reaction SMILES (left to right): O=P([O-])([O-])OC[C@@H](O)[C@@H](O)[C@H](O)[C@@H](O)CO.NC(=O)C1=CC=C[N+]([C@@H]2O[C@H](COP(=O)([O-])OP(=O)([O-])OC[C@H]3O[C@@H](N4C=NC5=C4N=CN=C5N)[C@H](OP(=O)([O-])[O-])[C@@H]3O)[C@@H](O)[C@H]2O)=C1>>[H]C(=O)[C@H](O)[C@@H](O)[C@H](O)[C@H](O)COP(=O)([O-])[O-].NC(=O)C1=CN([C@@H]2O[C@H](COP(=O)([O-])OP(=O)([O-])OC[C@H]3O[C@@H](N4C=NC5=C4N=CN=C5N)[C@H](OP(=O)([O-])[O-])[C@@H]3O)[C@@H](O)[C@H]2O)C=CC1.[H+]
Status: approved, chemically balanced.

Enzymes curated in Swiss-Prot (1 proteins, 1 organisms):
- Malus domestica (Apple) (Pyrus malus): S6PDH (P28475)

Literature: PMID:16661614

Enzyme classification: EC 1.1.1.200, aldose-6-phosphate reductase (NADPH)
Gene Ontology function: GO:0047641 aldose-6-phosphate reductase (NADPH) activity
Cross-references: MetaCyc ALDOSE-6-PHOSPHATE-REDUCTASE-NADPH-RXN; KEGG R00834
Rhea entry RHEA:20037.
